Klhl2 (MGI:MGI:1924363)
Organism: Mus musculus
Type: Gene Ontology causal activity model

Annotated activities:
- Klhl2 has actin binding [PMID 10397770]
- Klhl2 has protein homodimerization activity [PMID 10397770]
Other statements:
- Klhl2 (located in stress fiber) [PMID 10397770]